USP27X (Homo sapiens): relations recorded in Comparative Toxicogenomics Database
Pathway Commons computed the links between genes from records about chemicals. Many just mean that two genes share a chemical or a treatment in the cited papers.

USP27X is affected by CGP 52608 [PMID 28238834]; Silver [PMID 26014281]; acrylamide [PMID 32763439]; benzo[a]pyrene [PMID 19770486, 22316170, 27901495]; cisplatin [PMID 27392435]; malathion [PMID 37047231]; sunitinib [PMID 31533062]; urethane [PMID 28818685]; valproic acid [PMID 17292431, 23179753, 25979313, 28001369, 29154799].
USP27X is in a complex with RORA.